Reactions recorded in HMDB (Homo sapiens)

4-[(4a,6-dihydroxy-5,5,8a-trimethyl-2-methylidene-decahydronaphthalen-1-yl)methoxy]-2H-chromen-2-one = (8a-hydroxy-1,1,4a-trimethyl-6-methylidene-5-{[(2-oxo-2H-chromen-4-yl)oxy]methyl}-decahydronaphthalen-2-yl)oxidanesulfonic acid
4-[(4,6-dihydroxy-5,5,8a-trimethyl-2-methylidene-decahydronaphthalen-1-yl)methoxy]-2H-chromen-2-one = 3,4,5-trihydroxy-6-[(7-hydroxy-4a,8,8-trimethyl-3-methylidene-4-{[(2-oxo-2H-chromen-4-yl)oxy]methyl}-decahydronaphthalen-1-yl)oxy]oxane-2-carboxylic acid
4-[(4,6-dihydroxy-5,5,8a-trimethyl-2-methylidene-decahydronaphthalen-1-yl)methoxy]-2H-chromen-2-one = 3,4,5-trihydroxy-6-[(8-hydroxy-1,1,4a-trimethyl-6-methylidene-5-{[(2-oxo-2H-chromen-4-yl)oxy]methyl}-decahydronaphthalen-2-yl)oxy]oxane-2-carboxylic acid
4-[(6,8-dihydroxy-5,5,8a-trimethyl-2-methylidene-decahydronaphthalen-1-yl)methoxy]-2H-chromen-2-one = 3,4,5-trihydroxy-6-[(3-hydroxy-4,4,8a-trimethyl-7-methylidene-8-{[(2-oxo-2H-chromen-4-yl)oxy]methyl}-decahydronaphthalen-1-yl)oxy]oxane-2-carboxylic acid
4-[(6,8-dihydroxy-5,5,8a-trimethyl-2-methylidene-decahydronaphthalen-1-yl)methoxy]-2H-chromen-2-one = 3,4,5-trihydroxy-6-[(4-hydroxy-1,1,4a-trimethyl-6-methylidene-5-{[(2-oxo-2H-chromen-4-yl)oxy]methyl}-decahydronaphthalen-2-yl)oxy]oxane-2-carboxylic acid
4-[(6,7-dihydroxy-5,5,8a-trimethyl-2-methylidene-decahydronaphthalen-1-yl)methoxy]-2H-chromen-2-one = 3,4,5-trihydroxy-6-[(3-hydroxy-4,4,8a-trimethyl-7-methylidene-8-{[(2-oxo-2H-chromen-4-yl)oxy]methyl}-decahydronaphthalen-2-yl)oxy]oxane-2-carboxylic acid
4-[(6,7-dihydroxy-5,5,8a-trimethyl-2-methylidene-decahydronaphthalen-1-yl)methoxy]-2H-chromen-2-one = 3,4,5-trihydroxy-6-[(3-hydroxy-1,1,4a-trimethyl-6-methylidene-5-{[(2-oxo-2H-chromen-4-yl)oxy]methyl}-decahydronaphthalen-2-yl)oxy]oxane-2-carboxylic acid
8-hydroxy-4-[(6-hydroxy-5,5,8a-trimethyl-2-methylidene-decahydronaphthalen-1-yl)methoxy]-2H-chromen-2-one = 3,4,5-trihydroxy-6-({4-[(6-hydroxy-5,5,8a-trimethyl-2-methylidene-decahydronaphthalen-1-yl)methoxy]-2-oxo-2H-chromen-8-yl}oxy)oxane-2-carboxylic acid
8-hydroxy-4-[(6-hydroxy-5,5,8a-trimethyl-2-methylidene-decahydronaphthalen-1-yl)methoxy]-2H-chromen-2-one = (5-{[(8-hydroxy-2-oxo-2H-chromen-4-yl)oxy]methyl}-1,1,4a-trimethyl-6-methylidene-decahydronaphthalen-2-yl)oxidanesulfonic acid
5-hydroxy-4-[(6-hydroxy-5,5,8a-trimethyl-2-methylidene-decahydronaphthalen-1-yl)methoxy]-2H-chromen-2-one = 3,4,5-trihydroxy-6-({4-[(6-hydroxy-5,5,8a-trimethyl-2-methylidene-decahydronaphthalen-1-yl)methoxy]-2-oxo-2H-chromen-5-yl}oxy)oxane-2-carboxylic acid
5-hydroxy-4-[(6-hydroxy-5,5,8a-trimethyl-2-methylidene-decahydronaphthalen-1-yl)methoxy]-2H-chromen-2-one = (5-{[(5-hydroxy-2-oxo-2H-chromen-4-yl)oxy]methyl}-1,1,4a-trimethyl-6-methylidene-decahydronaphthalen-2-yl)oxidanesulfonic acid
4-{[6-hydroxy-8a-(hydroxymethyl)-5,5-dimethyl-2-methylidene-decahydronaphthalen-1-yl]methoxy}-2H-chromen-2-one = 3,4,5-trihydroxy-6-[(2-hydroxy-1,1-dimethyl-6-methylidene-5-{[(2-oxo-2H-chromen-4-yl)oxy]methyl}-decahydronaphthalen-4a-yl)methoxy]oxane-2-carboxylic acid
4-{[6-hydroxy-8a-(hydroxymethyl)-5,5-dimethyl-2-methylidene-decahydronaphthalen-1-yl]methoxy}-2H-chromen-2-one = 6-{[4a-(hydroxymethyl)-1,1-dimethyl-6-methylidene-5-{[(2-oxo-2H-chromen-4-yl)oxy]methyl}-decahydronaphthalen-2-yl]oxy}-3,4,5-trihydroxyoxane-2-carboxylic acid
4-{[6-hydroxy-8a-(hydroxymethyl)-5,5-dimethyl-2-methylidene-decahydronaphthalen-1-yl]methoxy}-2H-chromen-2-one = [(2-hydroxy-1,1-dimethyl-6-methylidene-5-{[(2-oxo-2H-chromen-4-yl)oxy]methyl}-decahydronaphthalen-4a-yl)methoxy]sulfonic acid
4-{[6-hydroxy-8a-(hydroxymethyl)-5,5-dimethyl-2-methylidene-decahydronaphthalen-1-yl]methoxy}-2H-chromen-2-one = [4a-(hydroxymethyl)-1,1-dimethyl-6-methylidene-5-{[(2-oxo-2H-chromen-4-yl)oxy]methyl}-decahydronaphthalen-2-yl]oxidanesulfonic acid
4-{[6-hydroxy-5-(hydroxymethyl)-5,8a-dimethyl-2-methylidene-decahydronaphthalen-1-yl]methoxy}-2H-chromen-2-one = 3,4,5-trihydroxy-6-[(2-hydroxy-1,4a-dimethyl-6-methylidene-5-{[(2-oxo-2H-chromen-4-yl)oxy]methyl}-decahydronaphthalen-1-yl)methoxy]oxane-2-carboxylic acid
4-{[6-hydroxy-5-(hydroxymethyl)-5,8a-dimethyl-2-methylidene-decahydronaphthalen-1-yl]methoxy}-2H-chromen-2-one = 3,4,5-trihydroxy-6-{[1-(hydroxymethyl)-1,4a-dimethyl-6-methylidene-5-{[(2-oxo-2H-chromen-4-yl)oxy]methyl}-decahydronaphthalen-2-yl]oxy}oxane-2-carboxylic acid
4-{[6-hydroxy-5-(hydroxymethyl)-5,8a-dimethyl-2-methylidene-decahydronaphthalen-1-yl]methoxy}-2H-chromen-2-one = [(2-hydroxy-1,4a-dimethyl-6-methylidene-5-{[(2-oxo-2H-chromen-4-yl)oxy]methyl}-decahydronaphthalen-1-yl)methoxy]sulfonic acid
4-{[6-hydroxy-5-(hydroxymethyl)-5,8a-dimethyl-2-methylidene-decahydronaphthalen-1-yl]methoxy}-2H-chromen-2-one = [1-(hydroxymethyl)-1,4a-dimethyl-6-methylidene-5-{[(2-oxo-2H-chromen-4-yl)oxy]methyl}-decahydronaphthalen-2-yl]oxidanesulfonic acid
13-(3,5-dihydroxyphenoxy)-3,4,5,11,12,21,22,23-octahydroxy-9,14,17-trioxatetracyclo[17.4.0.0²,⁷.0¹⁰,¹⁵]tricosa-1(23),2,4,6,19,21-hexaene-8,18-dione = 6-{[13-(3,5-dihydroxyphenoxy)-3,4,5,11,12,22,23-heptahydroxy-8,18-dioxo-9,14,17-trioxatetracyclo[17.4.0.0²,⁷.0¹⁰,¹⁵]tricosa-1(23),2,4,6,19,21-hexaen-21-yl]oxy}-3,4,5-trihydroxyoxane-2-carboxylic acid
13-(3,5-dihydroxyphenoxy)-3,4,5,11,12,21,22,23-octahydroxy-9,14,17-trioxatetracyclo[17.4.0.0²,⁷.0¹⁰,¹⁵]tricosa-1(23),2,4,6,19,21-hexaene-8,18-dione = 6-{[13-(3,5-dihydroxyphenoxy)-3,4,5,11,12,21,23-heptahydroxy-8,18-dioxo-9,14,17-trioxatetracyclo[17.4.0.0²,⁷.0¹⁰,¹⁵]tricosa-1(23),2,4,6,19,21-hexaen-22-yl]oxy}-3,4,5-trihydroxyoxane-2-carboxylic acid
13-(3,5-dihydroxyphenoxy)-3,4,5,11,12,21,22,23-octahydroxy-9,14,17-trioxatetracyclo[17.4.0.0²,⁷.0¹⁰,¹⁵]tricosa-1(23),2,4,6,19,21-hexaene-8,18-dione = 6-{[13-(3,5-dihydroxyphenoxy)-3,4,5,11,12,21,22-heptahydroxy-8,18-dioxo-9,14,17-trioxatetracyclo[17.4.0.0²,⁷.0¹⁰,¹⁵]tricosa-1(23),2,4,6,19,21-hexaen-23-yl]oxy}-3,4,5-trihydroxyoxane-2-carboxylic acid
13-(3,5-dihydroxyphenoxy)-3,4,5,11,12,21,22,23-octahydroxy-9,14,17-trioxatetracyclo[17.4.0.0²,⁷.0¹⁰,¹⁵]tricosa-1(23),2,4,6,19,21-hexaene-8,18-dione = 6-{[13-(3,5-dihydroxyphenoxy)-4,5,11,12,21,22,23-heptahydroxy-8,18-dioxo-9,14,17-trioxatetracyclo[17.4.0.0²,⁷.0¹⁰,¹⁵]tricosa-1(23),2,4,6,19,21-hexaen-3-yl]oxy}-3,4,5-trihydroxyoxane-2-carboxylic acid
13-(3,5-dihydroxyphenoxy)-3,4,5,11,12,21,22,23-octahydroxy-9,14,17-trioxatetracyclo[17.4.0.0²,⁷.0¹⁰,¹⁵]tricosa-1(23),2,4,6,19,21-hexaene-8,18-dione = 6-{[13-(3,5-dihydroxyphenoxy)-3,5,11,12,21,22,23-heptahydroxy-8,18-dioxo-9,14,17-trioxatetracyclo[17.4.0.0²,⁷.0¹⁰,¹⁵]tricosa-1(23),2,4,6,19,21-hexaen-4-yl]oxy}-3,4,5-trihydroxyoxane-2-carboxylic acid
13-(3,5-dihydroxyphenoxy)-3,4,5,11,12,21,22,23-octahydroxy-9,14,17-trioxatetracyclo[17.4.0.0²,⁷.0¹⁰,¹⁵]tricosa-1(23),2,4,6,19,21-hexaene-8,18-dione = 6-{[13-(3,5-dihydroxyphenoxy)-3,4,11,12,21,22,23-heptahydroxy-8,18-dioxo-9,14,17-trioxatetracyclo[17.4.0.0²,⁷.0¹⁰,¹⁵]tricosa-1(23),2,4,6,19,21-hexaen-5-yl]oxy}-3,4,5-trihydroxyoxane-2-carboxylic acid
13-(3,5-dihydroxyphenoxy)-3,4,5,11,12,21,22,23-octahydroxy-9,14,17-trioxatetracyclo[17.4.0.0²,⁷.0¹⁰,¹⁵]tricosa-1(23),2,4,6,19,21-hexaene-8,18-dione = [13-(3,5-dihydroxyphenoxy)-3,4,5,12,21,22,23-heptahydroxy-8,18-dioxo-9,14,17-trioxatetracyclo[17.4.0.0²,⁷.0¹⁰,¹⁵]tricosa-1(23),2,4,6,19,21-hexaen-11-yl]oxidanesulfonic acid
13-(3,5-dihydroxyphenoxy)-3,4,5,11,12,21,22,23-octahydroxy-9,14,17-trioxatetracyclo[17.4.0.0²,⁷.0¹⁰,¹⁵]tricosa-1(23),2,4,6,19,21-hexaene-8,18-dione = [13-(3,5-dihydroxyphenoxy)-3,4,5,11,21,22,23-heptahydroxy-8,18-dioxo-9,14,17-trioxatetracyclo[17.4.0.0²,⁷.0¹⁰,¹⁵]tricosa-1(23),2,4,6,19,21-hexaen-12-yl]oxidanesulfonic acid
10-hydroxy-8,8-dimethyl-2-oxo-2H,8H,9H,10H-pyrano[2,3-h]chromen-9-yl 3-hydroxy-3-methylbutanoate = 3,4,5-trihydroxy-6-{[4-({10-hydroxy-8,8-dimethyl-2-oxo-2H,8H,9H,10H-pyrano[2,3-h]chromen-9-yl}oxy)-2-methyl-4-oxobutan-2-yl]oxy}oxane-2-carboxylic acid
10-hydroxy-8,8-dimethyl-2-oxo-2H,8H,9H,10H-pyrano[2,3-h]chromen-9-yl 3-hydroxy-3-methylbutanoate = 3,4,5-trihydroxy-6-({9-[(3-hydroxy-3-methylbutanoyl)oxy]-8,8-dimethyl-2-oxo-2H,8H,9H,10H-pyrano[2,3-h]chromen-10-yl}oxy)oxane-2-carboxylic acid
10-hydroxy-8,8-dimethyl-2-oxo-2H,8H,9H,10H-pyrano[2,3-h]chromen-9-yl 4-hydroxy-3-methylbutanoate = 3,4,5-trihydroxy-6-[4-({10-hydroxy-8,8-dimethyl-2-oxo-2H,8H,9H,10H-pyrano[2,3-h]chromen-9-yl}oxy)-2-methyl-4-oxobutoxy]oxane-2-carboxylic acid
10-hydroxy-8,8-dimethyl-2-oxo-2H,8H,9H,10H-pyrano[2,3-h]chromen-9-yl 4-hydroxy-3-methylbutanoate = 3,4,5-trihydroxy-6-({9-[(4-hydroxy-3-methylbutanoyl)oxy]-8,8-dimethyl-2-oxo-2H,8H,9H,10H-pyrano[2,3-h]chromen-10-yl}oxy)oxane-2-carboxylic acid
10-hydroxy-8,8-dimethyl-2-oxo-2H,8H,9H,10H-pyrano[2,3-h]chromen-9-yl 2-hydroxy-3-methylbutanoate = 3,4,5-trihydroxy-6-{[1-({10-hydroxy-8,8-dimethyl-2-oxo-2H,8H,9H,10H-pyrano[2,3-h]chromen-9-yl}oxy)-3-methyl-1-oxobutan-2-yl]oxy}oxane-2-carboxylic acid
10-hydroxy-8,8-dimethyl-2-oxo-2H,8H,9H,10H-pyrano[2,3-h]chromen-9-yl 2-hydroxy-3-methylbutanoate = 3,4,5-trihydroxy-6-({9-[(2-hydroxy-3-methylbutanoyl)oxy]-8,8-dimethyl-2-oxo-2H,8H,9H,10H-pyrano[2,3-h]chromen-10-yl}oxy)oxane-2-carboxylic acid
14-methoxy-8,17-dioxatetracyclo[8.7.0.0²,⁷.0¹¹,¹⁶]heptadeca-2(7),3,5,11,13,15-hexaene-4,5,13-triol = 6-({5,13-dihydroxy-14-methoxy-8,17-dioxatetracyclo[8.7.0.0²,⁷.0¹¹,¹⁶]heptadeca-2,4,6,11,13,15-hexaen-4-yl}oxy)-3,4,5-trihydroxyoxane-2-carboxylic acid
14-methoxy-8,17-dioxatetracyclo[8.7.0.0²,⁷.0¹¹,¹⁶]heptadeca-2(7),3,5,11,13,15-hexaene-4,5,13-triol = 6-({4,13-dihydroxy-14-methoxy-8,17-dioxatetracyclo[8.7.0.0²,⁷.0¹¹,¹⁶]heptadeca-2,4,6,11,13,15-hexaen-5-yl}oxy)-3,4,5-trihydroxyoxane-2-carboxylic acid
14-methoxy-8,17-dioxatetracyclo[8.7.0.0²,⁷.0¹¹,¹⁶]heptadeca-2(7),3,5,11,13,15-hexaene-4,5,13-triol = 6-({4,5-dihydroxy-14-methoxy-8,17-dioxatetracyclo[8.7.0.0²,⁷.0¹¹,¹⁶]heptadeca-2(7),3,5,11,13,15-hexaen-13-yl}oxy)-3,4,5-trihydroxyoxane-2-carboxylic acid
14-methoxy-8,17-dioxatetracyclo[8.7.0.0²,⁷.0¹¹,¹⁶]heptadeca-2(7),3,5,11,13,15-hexaene-5,6,13-triol = 6-({5,13-dihydroxy-14-methoxy-8,17-dioxatetracyclo[8.7.0.0²,⁷.0¹¹,¹⁶]heptadeca-2(7),3,5,11,13,15-hexaen-6-yl}oxy)-3,4,5-trihydroxyoxane-2-carboxylic acid
14-methoxy-8,17-dioxatetracyclo[8.7.0.0²,⁷.0¹¹,¹⁶]heptadeca-2(7),3,5,11,13,15-hexaene-5,6,13-triol = 6-({6,13-dihydroxy-14-methoxy-8,17-dioxatetracyclo[8.7.0.0²,⁷.0¹¹,¹⁶]heptadeca-2(7),3,5,11,13,15-hexaen-5-yl}oxy)-3,4,5-trihydroxyoxane-2-carboxylic acid
14-methoxy-8,17-dioxatetracyclo[8.7.0.0²,⁷.0¹¹,¹⁶]heptadeca-2(7),3,5,11,13,15-hexaene-5,6,13-triol = 6-({5,6-dihydroxy-14-methoxy-8,17-dioxatetracyclo[8.7.0.0²,⁷.0¹¹,¹⁶]heptadeca-2(7),3,5,11,13,15-hexaen-13-yl}oxy)-3,4,5-trihydroxyoxane-2-carboxylic acid
14-methoxy-8,17-dioxatetracyclo[8.7.0.0²,⁷.0¹¹,¹⁶]heptadeca-2(7),3,5,11,13,15-hexaene-5,13,15-triol = 6-({5,13-dihydroxy-14-methoxy-8,17-dioxatetracyclo[8.7.0.0²,⁷.0¹¹,¹⁶]heptadeca-2(7),3,5,11,13,15-hexaen-15-yl}oxy)-3,4,5-trihydroxyoxane-2-carboxylic acid
14-methoxy-8,17-dioxatetracyclo[8.7.0.0²,⁷.0¹¹,¹⁶]heptadeca-2(7),3,5,11,13,15-hexaene-5,13,15-triol = 6-({13,15-dihydroxy-14-methoxy-8,17-dioxatetracyclo[8.7.0.0²,⁷.0¹¹,¹⁶]heptadeca-2(7),3,5,11,13,15-hexaen-5-yl}oxy)-3,4,5-trihydroxyoxane-2-carboxylic acid
14-methoxy-8,17-dioxatetracyclo[8.7.0.0²,⁷.0¹¹,¹⁶]heptadeca-2(7),3,5,11,13,15-hexaene-5,13,15-triol = 6-({5,15-dihydroxy-14-methoxy-8,17-dioxatetracyclo[8.7.0.0²,⁷.0¹¹,¹⁶]heptadeca-2(7),3,5,11,13,15-hexaen-13-yl}oxy)-3,4,5-trihydroxyoxane-2-carboxylic acid
14-methoxy-8,17-dioxatetracyclo[8.7.0.0²,⁷.0¹¹,¹⁶]heptadeca-2,4,6,11,13,15-hexaene-3,5,13-triol = 6-({5,13-dihydroxy-14-methoxy-8,17-dioxatetracyclo[8.7.0.0²,⁷.0¹¹,¹⁶]heptadeca-2(7),3,5,11,13,15-hexaen-3-yl}oxy)-3,4,5-trihydroxyoxane-2-carboxylic acid
14-methoxy-8,17-dioxatetracyclo[8.7.0.0²,⁷.0¹¹,¹⁶]heptadeca-2,4,6,11,13,15-hexaene-3,5,13-triol = 6-({3,13-dihydroxy-14-methoxy-8,17-dioxatetracyclo[8.7.0.0²,⁷.0¹¹,¹⁶]heptadeca-2,4,6,11,13,15-hexaen-5-yl}oxy)-3,4,5-trihydroxyoxane-2-carboxylic acid
14-methoxy-8,17-dioxatetracyclo[8.7.0.0²,⁷.0¹¹,¹⁶]heptadeca-2,4,6,11,13,15-hexaene-3,5,13-triol = 6-({3,5-dihydroxy-14-methoxy-8,17-dioxatetracyclo[8.7.0.0²,⁷.0¹¹,¹⁶]heptadeca-2,4,6,11,13,15-hexaen-13-yl}oxy)-3,4,5-trihydroxyoxane-2-carboxylic acid
14-methoxy-8,17-dioxatetracyclo[8.7.0.0²,⁷.0¹¹,¹⁶]heptadeca-2(7),3,5,11,13,15-hexaene-5,12,13-triol = 6-({5,13-dihydroxy-14-methoxy-8,17-dioxatetracyclo[8.7.0.0²,⁷.0¹¹,¹⁶]heptadeca-2(7),3,5,11,13,15-hexaen-12-yl}oxy)-3,4,5-trihydroxyoxane-2-carboxylic acid
14-methoxy-8,17-dioxatetracyclo[8.7.0.0²,⁷.0¹¹,¹⁶]heptadeca-2(7),3,5,11,13,15-hexaene-5,12,13-triol = 6-({12,13-dihydroxy-14-methoxy-8,17-dioxatetracyclo[8.7.0.0²,⁷.0¹¹,¹⁶]heptadeca-2(7),3,5,11,13,15-hexaen-5-yl}oxy)-3,4,5-trihydroxyoxane-2-carboxylic acid
14-methoxy-8,17-dioxatetracyclo[8.7.0.0²,⁷.0¹¹,¹⁶]heptadeca-2(7),3,5,11,13,15-hexaene-5,12,13-triol = 6-({5,12-dihydroxy-14-methoxy-8,17-dioxatetracyclo[8.7.0.0²,⁷.0¹¹,¹⁶]heptadeca-2(7),3,5,11,13,15-hexaen-13-yl}oxy)-3,4,5-trihydroxyoxane-2-carboxylic acid
8,17-dioxatetracyclo[8.7.0.0²,⁷.0¹¹,¹⁶]heptadeca-2(7),3,5,11(16),12,14-hexaene-5,13,14-triol = 6-({13,14-dihydroxy-8,17-dioxatetracyclo[8.7.0.0²,⁷.0¹¹,¹⁶]heptadeca-2(7),3,5,11(16),12,14-hexaen-5-yl}oxy)-3,4,5-trihydroxyoxane-2-carboxylic acid
8,17-dioxatetracyclo[8.7.0.0²,⁷.0¹¹,¹⁶]heptadeca-2(7),3,5,11(16),12,14-hexaene-5,13,14-triol = 6-({5,14-dihydroxy-8,17-dioxatetracyclo[8.7.0.0²,⁷.0¹¹,¹⁶]heptadeca-2(7),3,5,11,13,15-hexaen-13-yl}oxy)-3,4,5-trihydroxyoxane-2-carboxylic acid
8,17-dioxatetracyclo[8.7.0.0²,⁷.0¹¹,¹⁶]heptadeca-2(7),3,5,11(16),12,14-hexaene-5,13,14-triol = 6-({5,13-dihydroxy-8,17-dioxatetracyclo[8.7.0.0²,⁷.0¹¹,¹⁶]heptadeca-2(7),3,5,11,13,15-hexaen-14-yl}oxy)-3,4,5-trihydroxyoxane-2-carboxylic acid
5,14-dimethoxy-8,17-dioxatetracyclo[8.7.0.0²,⁷.0¹¹,¹⁶]heptadeca-2,4,6,11,13,15-hexaene-4,13-diol = 3,4,5-trihydroxy-6-({13-hydroxy-5,14-dimethoxy-8,17-dioxatetracyclo[8.7.0.0²,⁷.0¹¹,¹⁶]heptadeca-2,4,6,11,13,15-hexaen-4-yl}oxy)oxane-2-carboxylic acid
5,14-dimethoxy-8,17-dioxatetracyclo[8.7.0.0²,⁷.0¹¹,¹⁶]heptadeca-2,4,6,11,13,15-hexaene-4,13-diol = 3,4,5-trihydroxy-6-({4-hydroxy-5,14-dimethoxy-8,17-dioxatetracyclo[8.7.0.0²,⁷.0¹¹,¹⁶]heptadeca-2,4,6,11,13,15-hexaen-13-yl}oxy)oxane-2-carboxylic acid
5,14-dimethoxy-8,17-dioxatetracyclo[8.7.0.0²,⁷.0¹¹,¹⁶]heptadeca-2(7),3,5,11,13,15-hexaene-13,15-diol = 3,4,5-trihydroxy-6-({13-hydroxy-5,14-dimethoxy-8,17-dioxatetracyclo[8.7.0.0²,⁷.0¹¹,¹⁶]heptadeca-2(7),3,5,11,13,15-hexaen-15-yl}oxy)oxane-2-carboxylic acid
5,14-dimethoxy-8,17-dioxatetracyclo[8.7.0.0²,⁷.0¹¹,¹⁶]heptadeca-2(7),3,5,11,13,15-hexaene-13,15-diol = 3,4,5-trihydroxy-6-({15-hydroxy-5,14-dimethoxy-8,17-dioxatetracyclo[8.7.0.0²,⁷.0¹¹,¹⁶]heptadeca-2(7),3,5,11,13,15-hexaen-13-yl}oxy)oxane-2-carboxylic acid
5,14-dimethoxy-8,17-dioxatetracyclo[8.7.0.0²,⁷.0¹¹,¹⁶]heptadeca-2(7),3,5,11,13,15-hexaene-12,13-diol = 3,4,5-trihydroxy-6-({13-hydroxy-5,14-dimethoxy-8,17-dioxatetracyclo[8.7.0.0²,⁷.0¹¹,¹⁶]heptadeca-2(7),3,5,11,13,15-hexaen-12-yl}oxy)oxane-2-carboxylic acid
5,14-dimethoxy-8,17-dioxatetracyclo[8.7.0.0²,⁷.0¹¹,¹⁶]heptadeca-2(7),3,5,11,13,15-hexaene-12,13-diol = 3,4,5-trihydroxy-6-({12-hydroxy-5,14-dimethoxy-8,17-dioxatetracyclo[8.7.0.0²,⁷.0¹¹,¹⁶]heptadeca-2(7),3,5,11,13,15-hexaen-13-yl}oxy)oxane-2-carboxylic acid
5,14-dimethoxy-8,17-dioxatetracyclo[8.7.0.0²,⁷.0¹¹,¹⁶]heptadeca-2,4,6,11,13,15-hexaene-3,13-diol = 3,4,5-trihydroxy-6-({13-hydroxy-5,14-dimethoxy-8,17-dioxatetracyclo[8.7.0.0²,⁷.0¹¹,¹⁶]heptadeca-2(7),3,5,11,13,15-hexaen-3-yl}oxy)oxane-2-carboxylic acid
5,14-dimethoxy-8,17-dioxatetracyclo[8.7.0.0²,⁷.0¹¹,¹⁶]heptadeca-2,4,6,11,13,15-hexaene-3,13-diol = 3,4,5-trihydroxy-6-({3-hydroxy-5,14-dimethoxy-8,17-dioxatetracyclo[8.7.0.0²,⁷.0¹¹,¹⁶]heptadeca-2,4,6,11,13,15-hexaen-13-yl}oxy)oxane-2-carboxylic acid
5-methoxy-8,17-dioxatetracyclo[8.7.0.0²,⁷.0¹¹,¹⁶]heptadeca-2(7),3,5,11(16),12,14-hexaene-13,14-diol = 3,4,5-trihydroxy-6-({14-hydroxy-5-methoxy-8,17-dioxatetracyclo[8.7.0.0²,⁷.0¹¹,¹⁶]heptadeca-2(7),3,5,11,13,15-hexaen-13-yl}oxy)oxane-2-carboxylic acid